Organism: Neisseria meningitidis serogroup C / serotype 2a (strain ATCC 700532 / DSM 15464 / FAM18)

Sub-pathway: dUMP from dCTP (dUTP route)
Step 1 of 2: dCTP deaminase, gene dcd (NMC0789), UniProt A1KT90, EC 3.5.4.13
  dCTP + H2O + H(+) = dUTP + NH4(+) [RHEA:22680]
  Evidence for the pathway: by sequence model

Pathway: dUMP biosynthesis (pyrimidine metabolism) in Neisseria meningitidis serogroup C / serotype 2a (strain ATCC 700532 / DSM 15464 / FAM18).
